Organism: Escherichia coli (strain K12)

Sub-pathway: phosphatidate from CDP-diacylglycerol
Step 1 of 1: CDP-diacylglycerol pyrophosphatase, gene cdh (b3918), UniProt P06282, EC 3.6.1.26
  a CDP-1,2-diacyl-sn-glycerol + H2O = a 1,2-diacyl-sn-glycero-3-phosphate + CMP + 2 H(+) [RHEA:15221]
  Location: Cell inner membrane; Single-pass membrane protein

Pathway: CDP-diacylglycerol degradation (phospholipid metabolism) in Escherichia coli (strain K12).
